Reaction: D-glucose + quercetin = quercetin 3-O-beta-D-glucoside + H2O
Mass and charge balanced.
Compounds:
- D-glucose (MNXM1364061; chebi:4167), C6H12O6, charge 0, SMILES OC[C@H]1OC(O)[C@H](O)[C@@H](O)[C@@H]1O
- quercetin (MNXM620; chebi:57694), C15H9O7, charge -1, SMILES O=C1C(O)=C(C2=CC(O)=C(O)C=C2)OC2=C1C(O)=CC([O-])=C2
- quercetin 3-O-beta-D-glucoside (MNXM731494; chebi:144437), C21H19O12, charge -1, SMILES O=C1C(O[C@@H]2O[C@H](CO)[C@@H](O)[C@H](O)[C@H]2O)=C(C2=CC(O)=C(O)C=C2)OC2=C1C(O)=CC([O-])=C2
- H2O (WATER; mnx:WATER), H2O, charge 0, SMILES [H]O[H]

The same reaction in each source database:
- MetaCyc: quercetin-3-O-beta-D-glucoside + H2O => quercetin + D-glucopyranose
- ModelSEED: H2O + glucosyl 3-quercetin = D-Glucose + Quercetin

Names: quercetin 3-O-glucosidase; glycosylceramidase
EC numbers: 3.2.1.62 (glycosylceramidase)
Source identifiers: MetaCyc RXN-13789, ModelSEED rxn40751
MetaNetX MNXR152569
